leloup6 (SBML model, repository ICB-DCM/solverstudy)

Organism: Drosophila melanogaster

Compartments: cytoplasm (size 1) GO:0005737; nucleus (size 1) GO:0005634

Species
- PER_TIM complex cytoplasm [cytoplasm]: symbol C; initial 0.18; UniProt P07663 per; UniProt P49021 tim; GO:0043234
- PER_TIM complex nuclear [nucleus]: symbol CN; initial 1.2; UniProt P07663 per; UniProt P49021 tim; GO:0043234
- per mRNA [cytoplasm]: symbol M_P; initial 0.09; CHEBI:33699; KEGG C02100
- tim mRNA [cytoplasm]: symbol M_T; initial 1.41; CHEBI:33699; KEGG C02100
- PER [cytoplasm]: symbol P0; initial 0.02; UniProt P07663 per
- PER-p [cytoplasm]: symbol P1; initial 0.02; UniProt P07663 per; KEGG C00562
- PER-pp [cytoplasm]: symbol P2; initial 0.01; UniProt P07663 per; KEGG C00562
- total PER [cytoplasm]: symbol Pt; initial 0; fixed; UniProt P07663 per
- TIM [cytoplasm]: symbol T0; initial 0.54; UniProt P49021 tim
- TIM-p [cytoplasm]: symbol T1; initial 0.79; UniProt P49021 tim; KEGG C00562
- TIM-pp [cytoplasm]: symbol T2; initial 4.65; UniProt P49021 tim
- total TIM [cytoplasm]: symbol Tt; initial 0; fixed; UniProt P49021 tim

Reactions
1. nuclear PER_TIM compl. decay: PER_TIM complex nuclear [nucleus] => (nothing)
   rate = kd_CN * CN * nucleus
   with kd_CN (CN_decay_rate) = 0.01
   GO:0030163
2. cytopl. PER_TIM compl. decay: PER_TIM complex cytoplasm [cytoplasm] => (nothing)
   rate = kd_C * C * cytoplasm
   with kd_C (C_decay_rate) = 0.01
   GO:0030163
3. Per_TIM complex formation: PER-pp [cytoplasm] + TIM-pp [cytoplasm] => PER_TIM complex cytoplasm [cytoplasm]
   rate = (k3 * T2 * P2 - k4 * C) * cytoplasm
   with k3 (T_P_ass_rate) = 1.2, k4 (C_diss_rate) = 0.6
   GO:0043241, GO:0006461
4. PER_TIM complex shuttling: PER_TIM complex cytoplasm [cytoplasm] <=> PER_TIM complex nuclear [nucleus]
   rate = k1 * C * cytoplasm - k2 * CN * nucleus
   with k1 (C_import_rate) = 1.2, k2 (C_export_rate) = 0.2
   GO:0006606, GO:0006611, GO:0006886
5. per mRNA decay: per mRNA [cytoplasm] => (nothing)
   rate = (v_mP / (K_mP + M_P) + kd) * M_P * cytoplasm
   with v_mP (max_M_P_decay_rate) = 0.8, K_mP (M_P_decay_Km) = 0.2
   GO:0006402
6. tim mRNA decay: tim mRNA [cytoplasm] => (nothing)
   rate = (v_mT / (K_mT + M_T) + kd) * M_T * cytoplasm
   with v_mT (M_T_mm_decay) = 0.7, K_mT (decay_KM_T) = 0.2
   GO:0006402
7. PER-p decay: PER-p [cytoplasm] => (nothing)
   rate = kd * P1 * cytoplasm
   GO:0030163
8. PER-p dephosphorylation: PER-p [cytoplasm] => PER [cytoplasm]
   rate = V_2P * P1 / (K_2P + P1) * cytoplasm
   with K_2P (P1_phosphatase_KM) = 2, V_2P (P1_dephos_rate) = 1
   EC 3.1.3.16, GO:0006470
9. PER-p phosphorylation: PER-p [cytoplasm] => PER-pp [cytoplasm]
   rate = V_3P * P1 / (K_3P + P1) * cytoplasm
   with V_3P (P1_phosph_rate) = 8, K_3P (P1_kinase_KM) = 2
   EC 2.7.11.1, KEGG R00162, GO:0006468
10. PER-pp decay: PER-pp [cytoplasm] => (nothing)
   rate = kd * P2 * cytoplasm
   GO:0030163
11. PER-pp dephosphorylation: PER-pp [cytoplasm] => PER-p [cytoplasm]
   rate = V_4P * P2 / (K_4P + P2) * cytoplasm
   with V_4P (P2_dephos_rate) = 1, K_4P (P2_phosphatase_KM) = 2
   EC 3.1.3.16, GO:0006470
12. PER-pp light deactivation: PER-pp [cytoplasm] => (nothing)
   rate = v_dP * P2 / (K_dP + P2) * cytoplasm
   with v_dP (P2_light_deactivation_rate) = 2, K_dP (P2_light_deactivation_KM) = 0.2
   GO:0030163
13. PER tranlation: (nothing) => PER [cytoplasm]
   modifier: per mRNA [cytoplasm] (raises the rate)
   rate = k_sP * M_P * cytoplasm
   with k_sP (PER_translation_rate) = 0.9
   GO:0006412
14. PER decay: PER [cytoplasm] => (nothing)
   rate = kd * P0 * cytoplasm
   GO:0030163
15. PER phosphorylation: PER [cytoplasm] => PER-p [cytoplasm]
   rate = V_1P * P0 / (K_1P + P0) * cytoplasm
   with V_1P (P0_phos_rate) = 8, K_1P (P0_kinase_KM) = 2
   EC 2.7.11.1, KEGG R00162, GO:0006468
16. TIM decay: TIM [cytoplasm] => (nothing)
   rate = kd * T0 * cytoplasm
   GO:0030163
17. TIM-p decay: TIM-p [cytoplasm] => (nothing)
   rate = kd * T1 * cytoplasm
   GO:0030163
18. TIM-p dephosphorylation: TIM-p [cytoplasm] => TIM [cytoplasm]
   rate = V_2T * T1 / (K_2T + T1) * cytoplasm
   with K_2T (T1_phosphatase_KM) = 2, V_2T (T1_dephos_rate) = 1
   EC 3.1.3.16, GO:0006470
19. TIM-p phosphorylation: TIM-p [cytoplasm] => TIM-pp [cytoplasm]
   rate = V_3T * T1 / (K_3T + T1) * cytoplasm
   with V_3T (T1_phosph_rate) = 8, K_3T (T1_kinase_KM) = 2
   EC 2.7.11.1, KEGG R00162, GO:0006468
20. TIM-pp decay: TIM-pp [cytoplasm] => (nothing)
   rate = kd * T2 * cytoplasm
   GO:0030163
21. TIM-pp dephosphorylation: TIM-pp [cytoplasm] => TIM-p [cytoplasm]
   rate = V_4T * T2 / (K_4T + T2) * cytoplasm
   with V_4T (T2_dephos_rate) = 1, K_4T (T2_phosphatase_KM) = 2
   EC 3.1.3.16, GO:0006470
22. TIM-pp light deactivation: TIM-pp [cytoplasm] => (nothing)
   rate = v_dT * T2 / (K_dT + T2) * cytoplasm
   with K_dT (T2_light_deact_KM) = 0.2
   GO:0030163
23. TIM translation: (nothing) => TIM [cytoplasm]
   modifier: tim mRNA [cytoplasm] (raises the rate)
   rate = k_sT * M_T * cytoplasm
   with k_sT (TIM_translation_rate) = 0.9
   GO:0006412
24. TIM phosphorylation: TIM [cytoplasm] => TIM-p [cytoplasm]
   rate = V_1T * T0 / (K_1T + T0) * cytoplasm
   with V_1T (T0_phos_rate) = 8, K_1T (T0_kinase_KM) = 2
   EC 2.7.11.1, KEGG R00162, GO:0006468
25. per transkription: (nothing) => per mRNA [cytoplasm]
   modifier: PER_TIM complex nuclear [nucleus] (lowers the rate)
   rate = v_sP * Ki_P^n / (Ki_P^n + CN^n)
   with v_sP (per_max_transkr_rate) = 0.8, Ki_P (per_inh_konstant) = 1
   GO:0009299
26. tim transkription: (nothing) => tim mRNA [cytoplasm]
   modifier: PER_TIM complex nuclear [nucleus] (lowers the rate)
   rate = v_sT * Ki_T^n / (Ki_T^n + CN^n)
   with v_sT (tim_max_transkr_rate) = 1, Ki_T (tim_inh_konstant) = 1
   GO:0009299

Rules and equations
- v_dT = (1 + (v_dT_fac - 1) * ceiling(sin(time / l_d * pi) * 0.9)) * v_dT_dark
- Pt = P0 + P1 + P2 + C + CN * nucleus / cytoplasm
- Tt = T0 + T1 + T2 + C + CN * nucleus / cytoplasm

Parameters
kd (degradation_rate) = 0.01; l_d (light_dark_period) = 12; n (transkr_rep_hill_coefficient) = 4; v_dT_dark (v_dT_value_darkness) = 2; v_dT_fac (v_dT_fold_incr_during_light) = 2